Deoxy-GDP (cpd29982) in ModelSEED biochemistry

Formed in:
- GDP + ReThio <=> H2O + Deoxy-GDP + ThioS (rxn34065, EC 1.17.4.1)
Consumed in:
- ATP + Deoxy-GDP <=> ADP + dGTP (rxn34066, EC 2.7.4.6)